TRNA-queuosine biosynthesis in Yersinia pseudotuberculosis serotype O:3 (strain YPIII)

Class: tRNA modification

Member: S-adenosylmethionine:tRNA ribosyltransferase-isomerase, gene queA (YPK_3265), UniProt B1JIF0, EC 2.4.99.17
  7-aminomethyl-7-carbaguanosine(34) in tRNA + S-adenosyl-L-methionine = epoxyqueuosine(34) in tRNA + adenine + L-methionine + 2 H(+) [RHEA:32155]
  Location: Cytoplasm
  Function: Transfers and isomerizes the ribose moiety from AdoMet to the 7-aminomethyl group of 7-deazaguanine (preQ1-tRNA) to give epoxyqueuosine (oQ-tRNA).
  Evidence for the pathway: by sequence model
Member: NADPH-dependent 7-cyano-7-deazaguanine reductase, gene queF (YPK_1057), UniProt B1JQF1, EC 1.7.1.13
  7-aminomethyl-7-carbaguanine + 2 NADP(+) = 7-cyano-7-carbaguanine + 2 NADPH + 3 H(+) [RHEA:13409]
  Location: Cytoplasm
  Function: Catalyzes the NADPH-dependent reduction of 7-cyano-7-deazaguanine (preQ0) to 7-aminomethyl-7-deazaguanine (preQ1).
  Evidence for the pathway: by sequence model
Member: Queuine tRNA-ribosyltransferase, gene tgt (YPK_3264), UniProt B1JIE9, EC 2.4.2.29
  7-aminomethyl-7-carbaguanine + guanosine(34) in tRNA = 7-aminomethyl-7-carbaguanosine(34) in tRNA + guanine [RHEA:24104]
  Cofactors: Zn(2+)
  Function: Catalyzes the base-exchange of a guanine (G) residue with the queuine precursor 7-aminomethyl-7-deazaguanine (PreQ1) at position 34 (anticodon wobble position) in tRNAs with GU(N) anticodons (tRNA-Asp, -Asn, -His and -Tyr). Catalysis occurs through a double-displacement mechanism. The nucleophile active site attacks the C1' of nucleotide 34 to detach the guanine base from the RNA, forming a covalent enzyme-RNA intermediate. The proton acceptor active site deprotonates the incoming PreQ1, allowing a nucleophilic attack on the C1' of the ribose to form the product. After dissociation, two additional enzymatic reactions on the tRNA convert PreQ1 to queuine (Q), resulting in the hypermodified nucleoside queuosine (7-(((4,5-cis-dihydroxy-2-cyclopenten-1-yl)amino)methyl)-7-deazaguanosine).
  Evidence for the pathway: by sequence model
